phosphate(in) = phosphate(out)
Rhea reaction RHEA:32823

Left side:
- phosphate [hydrogenphosphate] (inside): CHEBI:43474; formula HO4P, charge -2; SMILES O=P([O-])([O-])O
Right side:
- phosphate [hydrogenphosphate] (outside): CHEBI:43474; formula HO4P, charge -2; SMILES O=P([O-])([O-])O
Reaction SMILES (left to right): O=P([O-])([O-])O>>O=P([O-])([O-])O
Status: approved, transport across a membrane, chemically balanced.

Enzymes curated in Swiss-Prot (48 proteins, 26 organisms):
- Drosophila melanogaster (Fruit fly): PXo, Solute carrier family 53 member 1 (Q9VRR2; physiological direction left-to-right; experimental; PMID:37138087)
- Homo sapiens (Human): SLC25A14, Brain mitochondrial carrier protein 1 (O95258; experimental; PMID:31356773); UCP2, Dicarboxylate carrier SLC25A8 (P55851; experimental; PMID:24395786); SLC25A30, Kidney mitochondrial carrier protein 1 (Q5SVS4; experimental; PMID:31356773); SLC17A7, Vesicular glutamate transporter 1 (Q9P2U7; by similarity); SLC17A6, Vesicular glutamate transporter 2 (Q9P2U8; by similarity); XPR1, Solute carrier family 53 member 1 (Q9UBH6; physiological direction left-to-right; experimental; PMID:23791524, PMID:25938945, PMID:31043717, PMID:39169184, PMID:39325866, PMID:39747008, PMID:39814721)
- Mus musculus (Mouse): Ucp2, Dicarboxylate carrier UCP2 (P70406; by similarity); Slc17a7, Vesicular glutamate transporter 1 (Q3TXX4; experimental; PMID:29642010); Slc17a6, Vesicular glutamate transporter 2 (Q8BLE7; by similarity); Slc25a30, Kidney mitochondrial carrier protein 1 (Q9CR58; by similarity); Xpr1, Solute carrier family 53 member 1 (Q9Z0U0; physiological direction left-to-right; curator inference; PMID:32826297); Slc25a14, Brain mitochondrial carrier protein 1 (Q9Z2B2; by similarity)
- Rattus norvegicus (Rat): Ucp2, Dicarboxylate carrier UCP2 (P56500; by similarity); Slc25a30, Kidney mitochondrial carrier protein 1 (Q5PQM9; by similarity); Slc17a7, Vesicular glutamate transporter 1 (Q62634; experimental; PMID:29642010); Slc17a6, Vesicular glutamate transporter 2 (Q9JI12; experimental; PMID:29642010)
- Toxoplasma gondii (strain ATCC 50861 / VEG): PT2, Inorganic phosphate transporter PT2 (A0A125YY03; physiological direction right-to-left; experimental; PMID:36094254)
- Bos taurus (Bovine): SLC17A7, Vesicular glutamate transporter 1 (A4FV52; by similarity); SLC17A6, Vesicular glutamate transporter 2 (A6QLI1; by similarity); UCP2, Dicarboxylate carrier UCP2 (Q3SZI5; by similarity)
- Canis lupus familiaris (Dog) (Canis familiaris): UCP2, Dicarboxylate carrier UCP2 (Q9N2J1; by similarity)
- Cricetulus griseus (Chinese hamster) (Cricetulus barabensis griseus): XPR1, Solute carrier family 53 member 1 (Q9QZ70; physiological direction left-to-right; by similarity)
- Cyprinus carpio (Common carp): ucp2, Dicarboxylate carrier UCP2 (Q9W725; by similarity)
- Danio rerio (Zebrafish) (Brachydanio rerio): xpr1, Solute carrier family 53 member 1 (A8DZH4; physiological direction left-to-right; by similarity); slc17a6a, Vesicular glutamate transporter 2.2 (Q5W8I7; by similarity); slc17a6b, Vesicular glutamate transporter 2.1 (Q5W8I8; by similarity); ucp2, Dicarboxylate carrier UCP2 (Q9W720; by similarity)
- Escherichia coli (strain K12): yjbB, Putative inorganic phosphate export protein YjbB (P0AF43; curator inference; PMID:21488939)
- Escherichia coli O157:H7: yjbB, Putative inorganic phosphate export protein YjbB (Q8X5Z7; by similarity)
- Macaca fascicularis (Crab-eating macaque) (Cynomolgus monkey): SLC25A30, Kidney mitochondrial carrier protein 1 (Q8HXE3; by similarity)
- Mus musculus castaneus (Southeastern Asian house mouse): Xpr1, Solute carrier family 53 member 1 (Q9R031; physiological direction left-to-right; by similarity)
- Mus pahari (Indochinese shrew-like mouse) (Coelomys pahari): Xpr1, Solute carrier family 53 member 1 (A7XZ53; physiological direction left-to-right; by similarity)
- Mus spretus (Western Mediterranean mouse) (Mus musculus spretus): Xpr1, Solute carrier family 53 member 1 (Q9R032; physiological direction left-to-right; by similarity)
- Mus terricolor (Earth-colored mouse) (Mus dunni): Xpr1, Solute carrier family 53 member 1 (Q9QZ71; physiological direction left-to-right; by similarity)
- Neogale vison (American mink) (Mustela vison): XPR1, Solute carrier family 53 member 1 (Q9TU72; physiological direction left-to-right; by similarity)
- Pongo abelii (Sumatran orangutan) (Pongo pygmaeus abelii): UCP2, Dicarboxylate carrier UCP2 (Q5R5A8; by similarity)
- Saccharomyces cerevisiae (strain ATCC 204508 / S288c) (Baker's yeast): SYG1, Phosphate exporter SYG1 (P40528; physiological direction left-to-right; by similarity)
- Salmonella typhimurium (strain LT2 / SGSC1412 / ATCC 700720): yjbB, Putative inorganic phosphate export protein YjbB (P40730; by similarity)
- Schizosaccharomyces pombe (strain 972 / ATCC 24843) (Fission yeast): spx2, Phosphate exporter spx2 (Q9UU86; physiological direction left-to-right; curator inference; PMID:37949217, PMID:39662831)
- Shigella flexneri: yjbB, Putative inorganic phosphate export protein YjbB (P0AF44; by similarity)
- Sus scrofa (Pig): UCP2, Dicarboxylate carrier UCP2 (O97562; by similarity)
- Xenopus laevis (African clawed frog): xpr1, Solute carrier family 53 member 1 (Q6DD44; physiological direction left-to-right; by similarity); slc25a30, Kidney mitochondrial carrier protein 1 (Q6GQ22; by similarity); slc17a7, Vesicular glutamate transporter 1 (Q6INC8; by similarity)
- Xenopus tropicalis (Western clawed frog) (Silurana tropicalis): slc17a7, Vesicular glutamate transporter 1 (Q05B21; by similarity); xpr1, Solute carrier family 53 member 1 (Q28CY9; physiological direction left-to-right; by similarity); slc25a30, Kidney mitochondrial carrier protein 1 (Q5XGI1; by similarity)

Literature: PMID:29642010, PMID:24395786
